Abcg2 mouse PMID:32217099
GO-CAM causal activity model. Organism: Mus musculus.

Steps, upstream to downstream:
1. activity of Abcg2 [PMID 32217099]
   is causally upstream of or within step 2 (xenobiotic transport) [PMID 32217099]

2. xenobiotic transport
   occurs in: plasma [PMID 32217099]
   meloxicam

3. activity of Abcg2 [PMID 32217099]
   is causally upstream of or within step 4 (xenobiotic transport) [PMID 32217099]

4. xenobiotic transport
   occurs in: mammary gland milk [PMID 32217099]
   meloxicam

5. activity of Abcg2 [PMID 32217099]
   is causally upstream of or within step 6 (xenobiotic transport) [PMID 32217099]

6. xenobiotic transport
   occurs in: brain [PMID 32217099]
   meloxicam

7. activity of Abcg2 [PMID 32217099]
   is causally upstream of or within step 8 (xenobiotic transport) [PMID 32217099]

8. xenobiotic transport
   occurs in: intestine [PMID 32217099]
   meloxicam

9. activity of Abcg2 [PMID 32217099]
   is causally upstream of or within step 10 (xenobiotic transport) [PMID 32217099]

10. xenobiotic transport
   occurs in: testis [PMID 32217099]
   meloxicam

Gene products: Abcg2